tetracycline resistance

Organisms with evidence: Bacteroides fragilis
Source: MetaCyc
The source copy stores no step order; order and directions below are inferred from shared metabolites.

Reactions in order:
1. tetracycline + oxygen + NADPH + H+ => 11a-hydroxytetracycline + H2O + NADP+ (EC 1.14.13.231; RXN-17967)
   enzyme: tetracycline 11a-oxygenase [Bacteroides fragilis], encoded by tetX (Q01911); cofactors: FAD; located in cytosol
2. 11a-hydroxytetracycline <=> 11a-hydroxytetracycline-6,12-hemiketal (RXN-17968; spontaneous)
3. 11a-hydroxytetracycline-6,12-hemiketal => an unknown compound (RXN-17970; spontaneous)

Genes (1): tetX

Identifier: PWY-7808
Synonyms: tetracycline degradation
Pathway class: Antibiotic degradation; Antibiotic Resistance
Expected taxonomic range: Bacteria
